BAALC (brain and acute leukemia, cytoplasmic)
Signalling relations curated in SPIKE. Organism: Homo sapiens.

Interacts with: MDFI (IP) [PMID 16189514, 16713569]